MMP3
Organism: Homo sapiens

Complexes listed under this subunit:
1. MMP3 x2 [PDB; PDB:1g49, PDB:4ja1, PDB:1qia, PDB:1g05, PDB:1hy7, PDB:1d8m, PDB:1bqo, PDB:2d1o]